MNXR172945: isocitrate dehydrogenase (NADP(+))

Reaction: Enzyme-inhibitor complex = IDH1 + rivaroxaban
Not balanced or not checked.
EC numbers: 1.1.1.42 (isocitrate dehydrogenase (NADP(+)))

The same reaction in each source database:
- SABIO-RK 15177: IDH1 + Rivaroxaban = Enzyme-inhibitor complex
